2,3,5,6-tetrafluoro-4-methylbenzyl (Z)-(1RS)-cis-3-(2-chloro-3,3,3-trifluoroprop-1-enyl)-2,2-dimethylcyclopropanecarboxylate
Musca domestica, Comparative Toxicogenomics Database, MeSH C489827

Interactions in context:
- PARA gene mutant form results in decreased susceptibility to 2,3,5,6-tetrafluoro-4-methylbenzyl (Z)-(1RS)-cis-3-(2-chloro-3,3,3-trifluoroprop-1-enyl)-2,2-dimethylcyclopropanecarboxylate (PMID 29183579)
